Reaction catalysed:
- lutein = (3R,3'S)-zeaxanthin
Rhea reactions: lutein = (3R,3'S)-zeaxanthin (RHEA:12729)
Cofactors recorded on its proteins: Fe(2+) (12)

Swiss-Prot proteins (12 in 10 organisms):
- Ambystoma tigrinum (Eastern tiger salamander): RPE65 (Q9YI25)
- Bos taurus (Bovine): RPE65 (Q28175)
- Canis lupus familiaris (Dog) (Canis familiaris): RPE65 (Q9TVB8)
- Chlorocebus aethiops (Green monkey) (Cercopithecus aethiops): RPE65 (Q9XT71)
- Cynops pyrrhogaster (Japanese fire-bellied newt) (Molge pyrrhogaster): RPE65 (Q8AXN9)
- Danio rerio (Zebrafish) (Brachydanio rerio): rpe65a (Q6PBW5), rpe65b (A9C3R9), rpe65c (A9C3R8)
- Gallus gallus (Chicken): RPE65 (Q9YGX2)
- Homo sapiens (Human): RPE65 (Q16518)
- Mus musculus (Mouse): Rpe65 (Q91ZQ5)
- Rattus norvegicus (Rat): Rpe65 (O70276)

This is EC 5.3.3.22, lutein isomerase.
Other names: meso-zeaxanthin isomerase
Class: Isomerases (EC 5.-.-.-) > Intramolecular oxidoreductases (EC 5.3.-.-) > Transposing C=C bonds (EC 5.3.3.-)
Comments:
- The enzyme is found in the retinal pigment epithelium (RPE) of vertebrates.
- It also has the activity of EC 3.1.1.64.
